Caption: Metabolic pathway of R. toruloides representing diversion of CDP-DAG pathway for phospholipids synthesis and glycerol pathway into de novo TAG synthesis pathway under nitrogen limitation (red key denotes down regulation and green key denotes up-regulation).
Paper: Metabolomic Profiling Revealed Diversion of Cytidinediphosphate-Diacylglycerol and Glycerol Pathway towards Denovo Triacylglycerol Synthesis in Rhodosporidium toruloides. Farha Deeba, et al. J Fungi (Basel). 2021 Nov;7(11):967. PMC8625802, F9
Pathway figure: Metabolomic Profiling Revealed Diversion of Cytidinediphosphate-Diacylglycerol and Glycerol Pathway towards Denovo Triacylglycerol Synthesis in Rhodosporidium toruloides
